Trifluoperazine
Homo sapiens, Comparative Toxicogenomics Database, MeSH D014268

Trifluoperazine results in increased expression of protein:
- ATG5, BECN1 (PMID 38360085)
- BAX (PMID 21475906)
- PRL (PMID 2136057)

Trifluoperazine results in decreased expression of protein:
- BCL2 (PMID 21475906)
- HIF1A (PMID 18822394)
- SQSTM1 (PMID 38360085)

Trifluoperazine results in increased activity of protein:
- ABCB1 (PMID 2900677)
- UGT1A4 (PMID 26875642)

Trifluoperazine analog results in decreased phosphorylation of protein:
- MTOR (PMID 36702439)

Trifluoperazine results in decreased phosphorylation of protein:
- MTOR (PMID 38360085)

Trifluoperazine affects the localization of protein:
- PRKN (PMID 28366621)

Trifluoperazine analog results in decreased expression of protein:
- STON2 (PMID 36702439)

Trifluoperazine results in increased expression of mRNA:
- ULK1 (PMID 38360085)

Trifluoperazine results in increased phosphorylation of protein:
- ULK1 (PMID 38360085)

Interactions in context:
- [PINK1 protein affects the susceptibility to [Trifluoperazine co-treated with Antimycin A co-treated with oligomycin A]] which affects the expression of ATP6V1H mRNA (PMID 28366621)
- Trifluoperazine inhibits the reaction [Cadmium Chloride results in increased cleavage of and results in increased activity of CASP3 protein] (PMID 21544200)
- FMO2 protein results in increased oxidation of Trifluoperazine (PMID 26062974)
- Trifluoperazine inhibits the reaction [2,6-di-tert-butyl-4-(3-hydroxy-2,2-dimethylpropyl)phenol promotes the reaction [gamma-Aminobutyric Acid binds to and results in increased activity of [GABBR1 protein binds to GABBR2 protein]]] (PMID 15627515)
- Trifluoperazine inhibits the reaction [KCNH2 protein results in increased transport of Thallium] (PMID 21158687)
- [PINK1 protein affects the susceptibility to [Trifluoperazine co-treated with Antimycin A co-treated with oligomycin A]] which affects the expression of LAMP1 mRNA (PMID 28366621)
- Trifluoperazine inhibits the reaction [Cadmium Chloride results in increased phosphorylation of and results in increased activity of MAPK1 protein] (PMID 21544200)
- Trifluoperazine inhibits the reaction [Cadmium Chloride results in increased phosphorylation of and results in increased activity of MAPK14 protein] (PMID 21544200)
- Trifluoperazine inhibits the reaction [Cadmium Chloride results in increased phosphorylation of and results in increased activity of MAPK3 protein] (PMID 21544200)
- Trifluoperazine inhibits the reaction [Cadmium Chloride results in increased phosphorylation of and results in increased activity of MAPK8 protein] (PMID 21544200)
- Trifluoperazine inhibits the reaction [Cadmium Chloride results in increased phosphorylation of and results in increased activity of MAPK9 protein] (PMID 21544200)
- STON2 protein inhibits the reaction [Trifluoperazine analog results in decreased phosphorylation of MTOR protein] (PMID 36702439)
- Trifluoperazine inhibits the reaction [Cadmium Chloride results in increased cleavage of PARP1 protein] (PMID 21544200)
- PINK1 protein affects the susceptibility to [Trifluoperazine co-treated with Antimycin A co-treated with oligomycin A] (PMID 28366621)
- [PINK1 protein affects the susceptibility to [Trifluoperazine co-treated with Antimycin A co-treated with oligomycin A]] which affects the expression of TFEB mRNA (PMID 28366621)
- Trifluoperazine affects the reaction [PINK1 protein affects the reaction [[oligomycin A co-treated with Antimycin A] affects the localization of TFEB protein]] (PMID 28366621)
- PRKN protein affects the reaction [Trifluoperazine affects the localization of PRKN protein] (PMID 28366621)
- Trifluoperazine inhibits the reaction [SLC5A6 protein results in increased transport of Biotin] (PMID 15561972)
- Finasteride inhibits the reaction [UGT1A4 protein results in increased glucuronidation of Trifluoperazine] (PMID 25448279)
- hecogenin inhibits the reaction [UGT1A4 protein results in increased glucuronidation of Trifluoperazine] (PMID 25448279, 33290829)
- licochalcone A inhibits the reaction [Trifluoperazine results in increased activity of UGT1A4 protein] (PMID 26875642)
- Trifluoperazine inhibits the reaction [UGT1A4 protein results in increased glucuronidation of afloqualone] (PMID 15475412)
- UGT1A4 protein results in increased glucuronidation of Trifluoperazine (PMID 15135306, 15475412, 25393417)

Effects on cell and tissue processes:
- Trifluoperazine results in increased apoptotic process, in Lung, Cell Line, Tumor (PMID 21475906)
- Trifluoperazine results in increased cell death, in Schwann Cells, Cell Line, Tumor (PMID 21075781)
- Trifluoperazine results in decreased cell population proliferation, in Schwann Cells, Cell Line, Tumor (PMID 21075781)
- Trifluoperazine results in decreased cell population proliferation, in Prostate, Cell Line, Tumor (PMID 1661414)
- Trifluoperazine results in decreased cell population proliferation, in Fibroblasts, Cells, Cultured (PMID 1661414)
- Trifluoperazine affects folic acid transport, in Retina, Cell Line, Tumor (PMID 18207340)
- [Trifluoperazine affects folic acid transport] which results in decreased uptake of Folic Acid, in Retina, Cell Line, Tumor (PMID 18207340)
- STON2 protein inhibits the reaction [Trifluoperazine analog results in decreased lysosomal lumen acidification], in Tongue, Cell Line, Tumor (PMID 36702439)
- Trifluoperazine analog results in decreased lysosomal lumen acidification, in Tongue, Cell Line, Tumor (PMID 36702439)
- Trifluoperazine results in increased MAPK cascade, in Lung, Cell Line, Tumor (PMID 21475906)
- STON2 protein inhibits the reaction [Trifluoperazine analog results in increased negative regulation of cell migration], in Tongue, Cell Line, Tumor (PMID 36702439)
- Trifluoperazine analog results in increased negative regulation of cell migration, in Tongue, Cell Line, Tumor (PMID 36702439)
- Trifluoperazine results in increased negative regulation of cell population proliferation, in Bone and Bones, Cell Line, Tumor (PMID 38360085)
- Trifluoperazine results in increased negative regulation of sequestering of calcium ion, in Blood Platelets, Intracellular Membranes (PMID 7673132)
- Trifluoperazine inhibits the reaction [[Calcium results in increased positive regulation of ATPase-coupled calcium transmembrane transporter activity] which results in increased chemical synthesis of Adenosine Triphosphate], in Blood Platelets, Intracellular Membranes (PMID 7673132)
- 3-(2,4-dichloro-5-methoxyphenyl)-2-sulfanyl-4(3H)-quinazolinone inhibits the reaction [Trifluoperazine results in increased positive regulation of cell death], in Bone and Bones, Cell Line, Tumor (PMID 38360085)
- dorsomorphin inhibits the reaction [Trifluoperazine results in increased positive regulation of cell death], in Bone and Bones, Cell Line, Tumor (PMID 38360085)
- Trifluoperazine results in increased positive regulation of cell death, in Bone and Bones, Cell Line, Tumor (PMID 38360085)
- Trifluoperazine analog inhibits the reaction [STON2 protein results in increased positive regulation of cell population proliferation], in Tongue, Cell Line, Tumor (PMID 36702439)
- Trifluoperazine results in increased positive regulation of mitophagy, in Bone and Bones, Cell Line, Tumor (PMID 38360085)
- Trifluoperazine inhibits the reaction [Tetradecanoylphorbol Acetate results in increased reactive oxygen species biosynthetic process], in Endothelial Cells (PMID 10865939)
- [Trifluoperazine affects reactive oxygen species metabolic process] which results in increased abundance of Reactive Oxygen Species, in Bone and Bones, Cell Line, Tumor (PMID 38360085)
- Trifluoperazine affects regulation of mitochondrial membrane permeability, in Bone and Bones, Cell Line, Tumor (PMID 38360085)
- Trifluoperazine affects regulation of mitochondrial membrane potential, in Bone and Bones, Cell Line, Tumor (PMID 38360085)
- Trifluoperazine results in decreased wound healing, spreading of cells, in Bone and Bones, Cell Line, Tumor (PMID 38360085)
